Automatic matches of the figure's words to Homo sapiens gene names (unchecked): PROM2, IREB2, FTL, FTH1, NCOA4, ATG5, ATG7, MAP1LC3A, MAP1LC3B, FTMT, AIFM1, SLC40A1, VDAC2, CP, NFE2L2, YAP1, HMOX1, SLC11A2, LTF, TF, TFRC, ATF3, ATF4, WWTR1, ALOX12, ALOXE3, NEDD4, SLC7A11, SLC3A2, TXNRD1, TXN, GCLC, GSS, AIFM2, ALOX15, POR, SAT1, DPP4, TP53, GPX4, GSR, SP1, TFAP2C, HIF1A, EPAS1, ACSL4, HILPDA, LPCAT3

Caption: Natural products that modulate specific proteins in the molecular pathway of inducing and inhibiting ferroptosis. This pathway is drawn by considering the information from many literature reports [173,174,175,176,177,178,179,180,181,182,183,184,185,186,187,188,189]. Natural products that target these specific proteins have been described in Table 1. The ferroptosis-inducing and inhibiting natural products are indicated in black and red, respectively. Although these natural products potentially target the ferroptosis signaling pathway, their potential impact on ferroptosis still warrants detailed investigation. The ferroptosis-inducing and inhibiting targets (as described in Section 1.3.1 and Section 1.3.2) are indicated in blue and red, respectively. Natural products that may induce the targets are indicated by an arrow line, while natural products that may inhibit the targets are indicated by a “T” line. Abbreviations (natural products): Albiziabioside A (ALBA), Alloimperatorin (ALLO), Amentoflavone (AMEN), Artemisinin (ARTM), Artesunate (ARTS), Auriculasin (AURI), Baicalein (BAI), Berberine (BERB), Bromelain (BROM), Butein (BUT), Curcumin (CUR), Dihydroartemisinin (DHART), Dihydroisotanshinone I (DIHI), DMOCPTL (DMO), Epigallocatechin Gallate (EGCG), β-Elemene (βELE), Erianin (ERI), Gallic acid (GALA), Glycyrrhizin (GLYC), Heteronemin (HET), Matrine (MAT), Morachalcone D (MORD), Nitidine chloride (NICH), Nodosin (NOD), Nordihydroguaiaretic acid (NORA), 7-O-cinnamoyl-taxifolin (7OCI), β-Phenethyl isothiocyanate (PEITC), Piperlongumine (PIPE), Proanthocyanidin (PRCY), Pseudolaric acid B (PSEB), Psoralidin (PSO), Puerarin (PUE), Quercetin (QUE), Ruscogenin (RUS), Salinomycin (SALI), Sanguinarine (SANG), Sulforaphane (SULF), Solasonine (SOLA), Sterubin (STE), Talaroconvolutin A (TALA), Trigonelline (TRIG), Tagitinin C (TAGC), Withaferin A (WFA)
Paper: Ferroptosis-Regulated Natural Products and miRNAs and Their Potential Targeting to Ferroptosis and Exosome Biogenesis. Ya-Ting Chuang, et al. Int J Mol Sci. 2024 Jun;25(11). PMC11173094, F3
Pathway figure: Natural products that modulate specific proteins in the molecular pathway of inducing and inhibiting ferroptosis
